nicotinate-mononucleotide adenylyltransferase 	 (Probable nicotinate-nucleotide adenylyltransferase, nadD, UniProt B7V8A6)

Organism: Pseudomonas aeruginosa LESB58
EC: 2.7.7.18

Function:
Catalyzes the reversible adenylation of nicotinate mononucleotide (NaMN) to nicotinic acid adenine dinucleotide (NaAD).

Reactions catalysed:
nicotinate β-D-ribonucleotide + Adenosine triphosphate + Hydrogen Ion => Pyrophosphate + Nicotinic acid adenine dinucleotide